complement factor B
KEGG ortholog K01335
Symbol: CFB
EC: 3.4.21.47

Pathways:
  Complement and coagulation cascades (map04610)
  Staphylococcus aureus infection (map05150)
  Coronavirus disease - COVID-19 (map05171)

Diseases:
  Alternative complement pathway component defects (H00104)
  Age-related macular degeneration (H00821)
  Atypical hemolytic uremic syndrome (H01434)

Functional classification:
  KEGG Orthology (KO) > Brite Hierarchies > Protein families: metabolism > Peptidases and inhibitors
  Enzymes > 3. Hydrolases > 3.4  Acting on peptide bonds (peptidases) > 3.4.21  Serine endopeptidases > 3.4.21.47  alternative-complement-pathway C3/C5 convertase
  Peptidases and inhibitors > Serine peptidases > Family S1: chymotrypsin family

Genes in model organisms:
  Homo sapiens (human): CFB
  Mus musculus (house mouse): Cfb
  Rattus norvegicus (rat): Cfb
  Danio rerio (zebrafish): cfb, cfbl

References:
  Sim RB and Tsiftsoglou SA. Proteases of the complement system. Biochem Soc Trans 32:21-7 (2004) doi:10.1042/bst0320021
  Davrinche C et al. Molecular characterization of human complement factor B subtypes. Immunogenetics 32:309-12 (1990) PMID:2249879
